Relations of Homo sapiens KIR3DP1 in Comparative Toxicogenomics Database, through Pathway Commons

KIR3DP1 is affected by benzo[a]pyrene [PMID 27901495]; butanal [PMID 26079696].